# GAP signalling
Organism: Mus musculus
Source: CellChatDB v2

Ligand -> receptor pairs (+ joins subunits):
1. Gja5 -> Gja5 (cell-cell contact; PMID 32532966, 15094344)
2. Gja1 -> Gja5 (cell-cell contact; PMID 32532966, 15094344)
3. Gja6 -> Gja5 (cell-cell contact; PMID 32532966, 15094344)
4. Gjc1 -> Gja5 (cell-cell contact; PMID 32532966, 15094344)
5. Gja3 -> Gja5 (cell-cell contact; PMID 32532966, 15094344)
6. Gja1 -> Gja1 (cell-cell contact; PMID 32532966, 15094344)
7. Gja1 -> Gja6 (cell-cell contact; PMID 32532966, 15094344)
8. Gja6 -> Gja6 (cell-cell contact; PMID 32532966, 15094344)
9. Gjc1 -> Gja1 (cell-cell contact; PMID 32532966, 15094344)
10. Gjc1 -> Gja6 (cell-cell contact; PMID 32532966, 15094344)
11. Gja3 -> Gja1 (cell-cell contact; PMID 32532966, 15094344)
12. Gja3 -> Gja6 (cell-cell contact; PMID 32532966, 15094344)
13. Gjc1 -> Gjc1 (cell-cell contact; PMID 32532966, 15094344)
14. Gja3 -> Gjc1 (cell-cell contact; PMID 32532966, 15094344)
15. Gja3 -> Gja3 (cell-cell contact; PMID 32532966, 15094344)

Ligand-side genes: Gja1 (Gap junction alpha-1 protein); Gja3 (Gap junction alpha-3 protein); Gja5 (Gap junction alpha-5 protein); Gja6 (Gap junction alpha-6 protein); Gjc1 (Gap junction gamma-1 protein)
Receptor genes: Gja1 (Gap junction alpha-1 protein); Gja3 (Gap junction alpha-3 protein); Gja5 (Gap junction alpha-5 protein); Gja6 (Gap junction alpha-6 protein); Gjc1 (Gap junction gamma-1 protein)